Other exporters

Organism: Bacillus subtilis 168
Source: SubtiWiki functional category

Genes and their functions:
- blt (BSU_26590): spermidine export
   product: spermidine-efflux transporter
- bmr (BSU_24010): multidrug resistance
   product: multidrug-efflux transporter
- epsK (BSU_34265): export of extracellular poly-N-acetylglucosamine
   product: poly-N-acetylglucosamine exporter
   localization: cell membrane (according to UniProt)
- fluC (BSU_09600): export of flouride
   product: flouride channel
   localization: cell membrane (according to UniProt)
- mdr (BSU_03070): drug resistance
   product: multidrug-efflux transporter (puromycin, nerfloxacin, tosufloxacin)
   localization: cell membrane (according to UniProt)
- mneS (BSU_06320): Mn(II) export
   product: manganese (II) efflux pump
   reaction: efflux of Mn(II) [PMID 27748968]; efflux of iron [PMID 36748638]
   localization: cell membrane (according to UniProt)
- narK (BSU_37320): nitrate respiration, nitrite export
   product: nitrite extrusion protein
   localization: cell membrane [PMID 18763711]
- ycnB (BSU_03840): secretion of cyclic di-AMP
   product: c-di-AMP exporter
   reaction: secretion of cyclic di-AMP [PMID 29588402]
   localization: cell membrane (according to UniProt),  membrane associated [PMID 18763711]
- yhcA (BSU_09010): secretion of cyclic di-AMP
   product: c-di-AMP exporter
   reaction: secretion of cyclic di-AMP [PMID 29588402]
   localization: cell membrane (according to UniProt)
- yhdV (BSU_09610): export of flouride
   product: flouride channel
   localization: cell membrane (according to UniProt)
- ykkC (BSU_13090): export/ detoxification of guanidine
   product: subunit of guanidine exporter
   localization: cell membrane (according to Swiss-Prot)
- ykkD (BSU_13100): export/ detoxification of guanidine
   product: subunit of guanidine exporter
   localization: cell membrane (according to UniProt)
- ywrA (BSU_36130): chromate detoxification
   product: chromate exporter
   localization: cell membrane [PMID 22900751]
- ywrB (BSU_36120): chromate detoxification
   product: chromate exporter
   localization: cell membrane [PMID 22900751]

Parent categories: Cellular processes > Transporters > Transporters/ other
